Organism: Escherichia coli K-12 MG1655
Source: EcoCyc 27.1

Reaction steps:
1. α-D-ribose-1-phosphate + adenine <=> adenosine + phosphate (EC 2.4.2.1)
   enzyme: adenosine phosphorylase, encoded by deoD (b4384); Km adenine 40 µM, adenosine 46 µM; evidence: experimental, PMID 6778874, 12937174, 235429
   enzyme: adenosine phosphorylase, encoded by yfiH (b2593); evidence: experimental, PMID 31978345
   enzyme: adenosine phosphorylase, encoded by ppnP (b0391); evidence: experimental, PMID 27941785
2. H+ + H2O + adenosine => ammonium + inosine (EC 3.5.4.4)
   enzyme: adenosine deaminase, encoded by add (b1623); inhibited by p-chloromercuribenzoate, coformycin; Km adenosine 75 µM; evidence: experimental, PMID 357905. Note: Non-substrates included guanosine, cytidine, and phosphate derivatives of adenosine [PMID 357905].
   enzyme: adenosine deaminase, encoded by yfiH (b2593); evidence: experimental, PMID 31978345
3. inosine + ATP => H+ + IMP + ADP (EC 2.7.1.73)
   enzyme: inosine kinase, encoded by gsk (b0477); cofactors: K+, Mg2+; activated by ATP; inhibited by Cu2+, Zn2+; Km ATP 490 µM, inosine 1500 µM, dATP 660 µM, inosine 2100 µM, ATP 710 µM; evidence: experimental, PMID 7665468, 10879466

Genes (5): deoD, yfiH, ppnP, add, gsk

This is the pathway adenine and adenosine salvage V

Identifier: PWY-6611
Synonyms: adenosine nucleosides salvage V
Pathway class: Adenine and Adenosine Salvage
Linked pathways: adenine -> adenosine nucleotides degradation III -> adenine [out] + H+ [out] <=> adenine [in] + H+ [in]; IMP -> superpathway of guanosine nucleotides de novo biosynthesis II -> superpathway of adenosine nucleotides de novo biosynthesis II
Key reactions: INOSINEKIN-RXN
Evidence: experimental

Summary:
General Background

Adenosine nucleotides can be synthesized either de novo, or by recycling of the free base adenine and the ribonucleoside adenosine. In the de novo route AMP is synthesized via IMP and adenylo-succinate, which is converted to AMP by the action of adenylosuccinate lyase (see superpathway of adenosine nucleotides de novo biosynthesis II). Note that adenine and adenosine are not produced via the de novo pathway.

However, the distinction between nucleoside degradation and recycling via salvage pathways is not always straightforward. Salvage pathways start with the nucleoside or free base forms and lead to the formation of the nucleotide forms. Degradation pathways usually start with the nucleotide form and end with compounds such as urate, that may lead to production of energy and provision of nitrogen and carbon.

Many organisms including E. coli can recycle adenosine nucleotides by a combination of degradation and salvage pathways. In E. coli the degradation pathways are responsible for the conversion of nucleotides (AMP) to nucleosides (adenosine) (see pathway adenosine nucleotides degradation II) and free bases (adenine) (see pathway adenosine nucleotides degradation III). In the former pathway, adenosine is further degraded to urate. Although radiolabelled carbon experiments have indicated the presence of a uricase that catalyzes the degradation of urate to S-allantoin, no such enzyme has been detected in E. coli [PMID 10986234]. Three variants of salvage pathways for adenosine and adenine found in E. coli are shown in this pathway, pathway adenine and adenosine salvage III and pathway adenine and adenosine salvage V.

Purine salvage pathways also ensure that E. coli mutants that are unable to synthesize the intermediate IMP by the de novo pathways can obtain any purine bases or purine nucleosides that are present in the growth medium.

About This Pathway

This salvage pathway describes a route by which E. coli can recycle the free base adenine to produce adenosine and guanosine nucleotides. A key enzyme in this pathway is inosine/guanosine kinase, which catalyzes the direct phosphorylation of inosine to IMP and guanosine to GMP. This enzyme has been observed in only some bacterial species [PMID 11129609] including E. coli [PMID 7665468, 10879466].

Review: Jensen, K.F., G. Dandanell, B. Hove-Jensen, and M. Willemoes (2008) "Nucleotides, Nucleosides and Nucleobases" EcoSal 3.6.2
